Pathway: hydrogen sulfide biosynthesis
Organism: Salinibacter ruber (strain DSM 13855 / M31)

Class: Sulfur metabolism

Sub-pathway: sulfite from sulfate
Member: Adenosine 5'-phosphosulfate reductase, gene cysH (SRU_0422), UniProt Q2S5G4, EC 1.8.4.10
  [thioredoxin]-disulfide + sulfite + AMP + 2 H(+) = adenosine 5'-phosphosulfate + [thioredoxin]-dithiol [RHEA:21976]
  Cofactors: [4Fe-4S] cluster
  Location: Cytoplasm
  Function: Catalyzes the formation of sulfite from adenosine 5'-phosphosulfate (APS) using thioredoxin as an electron donor.
  Evidence for the pathway: by sequence model
